(2E,6E)-farnesal + NADP(+) + H2O = (2E,6E)-farnesoate + NADPH + 2 H(+)
Rhea reaction RHEA:60736

Left side:
- (2E,6E)-farnesal [(2-trans,6-trans)-farnesal]: CHEBI:15894; formula C15H24O, charge 0; SMILES CC(C)=CCC/C(C)=C/CC/C(C)=C/C=O
- NADP(+) [NADP(3−)]: CHEBI:58349; formula C21H25N7O17P3, charge -3; SMILES NC(=O)c1ccc[n+]([C@@H]2O[C@H](COP(=O)([O-])OP(=O)([O-])OC[C@H]3O[C@@H](n4cnc5c(N)ncnc54)[C@H](OP(=O)([O-])[O-])[C@@H]3O)[C@@H](O)[C@H]2O)c1
- H2O [water]: CHEBI:15377; formula H2O, charge 0; SMILES O
Right side:
- (2E,6E)-farnesoate: CHEBI:83276; formula C15H23O2, charge -1; SMILES CC(C)=CCC/C(C)=C/CC/C(C)=C/C(=O)[O-]
- NADPH [NADPH(4−)]: CHEBI:57783; formula C21H26N7O17P3, charge -4; SMILES NC(=O)C1=CN([C@@H]2O[C@H](COP(=O)([O-])OP(=O)([O-])OC[C@H]3O[C@@H](n4cnc5c(N)ncnc54)[C@H](OP(=O)([O-])[O-])[C@@H]3O)[C@@H](O)[C@H]2O)C=CC1
- 2 x H(+) [hydron]: CHEBI:15378; formula H, charge 1; SMILES [H+]
Reaction SMILES (left to right): [H]C(=O)/C=C(\C)CC/C=C(\C)CCC=C(C)C.NC(=O)C1=CC=C[N+]([C@@H]2O[C@H](COP(=O)([O-])OP(=O)([O-])OC[C@H]3O[C@@H](N4C=NC5=C4N=CN=C5N)[C@H](OP(=O)([O-])[O-])[C@@H]3O)[C@@H](O)[C@H]2O)=C1.[H]O[H]>>CC(C)=CCC/C(C)=C/CC/C(C)=C/C(=O)[O-].NC(=O)C1=CN([C@@H]2O[C@H](COP(=O)([O-])OP(=O)([O-])OC[C@H]3O[C@@H](N4C=NC5=C4N=CN=C5N)[C@H](OP(=O)([O-])[O-])[C@@H]3O)[C@@H](O)[C@H]2O)C=CC1.[H+].[H+]
Status: approved, chemically balanced.
Gene Ontology function: GO:0033721 aldehyde dehydrogenase (NADP+) activity
Specific form of: an aldehyde + NADP(+) + H2O = a carboxylate + NADPH + 2 H(+) (RHEA:11888)

Enzymes curated in Swiss-Prot (1 proteins, 1 organisms):
- Tanacetum cinerariifolium (Dalmatian daisy) (Chrysanthemum cinerariifolium): ALDH1, Aldehyde dehydrogenase 1 (A0A2I7G3B0; physiological direction left-to-right; experimental; PMID:29122986)

Literature: PMID:29122986
